Transcription factor: MYC (MYC proto-oncogene, bHLH transcription factor)
Species: Homo sapiens
Database: TRRUST v2
Content: regulatory links found by sentence-based text mining and checked by hand

Activated targets (53):
- ASS1 (argininosuccinate synthase 1): PMID 19934275
- BMI1 (BMI1 proto-oncogene, polycomb ring finger): PMID 21856782
- CCND2 (cyclin D2): PMID 9339900, 21790895
- CCNE1 (cyclin E1): PMID 20607601
- CD38 (CD38 molecule): PMID 11519042
- CDC25C (cell division cycle 25C): PMID 22446629
- CDC34 (cell division cycle 34, ubiquitin conjugating enzyme): PMID 21252116
- CDK4 (cyclin dependent kinase 4): PMID 22395148, 10688915, 21384303
- CDK6 (cyclin dependent kinase 6): PMID 22395148
- CHEK1 (checkpoint kinase 1): PMID 23269272
- CHEK2 (checkpoint kinase 2): PMID 23269272
- CXCR4 (C-X-C motif chemokine receptor 4): PMID 10229837
- EBNA1BP2 (EBNA1 binding protein 2): PMID 22169551
- FASLG (Fas ligand): PMID 12655294, 10734130, 14563113
- FOXM1 (forkhead box M1): PMID 20658516
- FUT3 (fucosyltransferase 3 (Lewis blood group)): PMID 22547830
- GATA4 (GATA binding protein 4): PMID 23239811
- HDAC2 (histone deacetylase 2): PMID 20697349
- HLA-A (major histocompatibility complex, class I, A): PMID 8206526
- HLA-B (major histocompatibility complex, class I, B): PMID 8206526
- HLA-C (major histocompatibility complex, class I, C): PMID 8206526
- HLA-E (major histocompatibility complex, class I, E): PMID 8206526
- HLA-F (major histocompatibility complex, class I, F): PMID 8206526
- HLA-G (major histocompatibility complex, class I, G): PMID 8206526
- HNRNPA1 (heterogeneous nuclear ribonucleoprotein A1): PMID 20010808
- HNRNPA2B1 (heterogeneous nuclear ribonucleoprotein A2/B1): PMID 20010808
- IGF2BP1 (insulin like growth factor 2 mRNA binding protein 1): PMID 21252116
- IGK (immunoglobulin kappa locus): PMID 11795942
- IPO7 (importin 7): PMID 22284678
- KRAS (KRas proto-oncogene, GTPase): PMID 21252116
- LDHA (lactate dehydrogenase A): PMID 9723176
- MME (membrane metalloendopeptidase): PMID 11519042
- NOL7 (nucleolar protein 7): PMID 20206243
- ODC1 (ornithine decarboxylase 1): PMID 21874531, 8262968, 19789310
- PMAIP1 (phorbol-12-myristate-13-acetate-induced protein 1): PMID 22216287
- PRDX3 (peroxiredoxin 3): PMID 12011429
- PTBP1 (polypyrimidine tract binding protein 1): PMID 20010808
- SRSF1 (serine and arginine rich splicing factor 1): PMID 22545246
- ST3GAL1 (ST3 beta-galactoside alpha-2,3-sialyltransferase 1): PMID 22547830
- ST3GAL3 (ST3 beta-galactoside alpha-2,3-sialyltransferase 3): PMID 22547830
- ST3GAL4 (ST3 beta-galactoside alpha-2,3-sialyltransferase 4): PMID 22547830
- SURF1 (SURF1 cytochrome c oxidase assembly factor): PMID 10858544
- SURF2 (surfeit 2): PMID 10858544
- TERT (telomerase reverse transcriptase): PMID 10022128, 15595642, 18226852, 18754863, 21132266, 22207128, 10637317, 12941894, 14611815, 15958520, 17706770, 18093727 and 3 more
- TFAP4 (transcription factor AP-4): PMID 19270520
- TFRC (transferrin receptor): PMID 16466700
- TNFRSF10B (TNF receptor superfamily member 10b): PMID 15144957
- TP53 (tumor protein p53): PMID 8494784, 19086036
- TP73 (tumor protein p73): PMID 11115495
- UBE2C (ubiquitin conjugating enzyme E2 C): PMID 22170434
- VEGFA (vascular endothelial growth factor A): PMID 19398483, 18809243
- WRN (WRN RecQ like helicase): PMID 12842909
- XPO1 (exportin 1): PMID 22284678

Repressed targets (15):
- FTHL18P (ferritin heavy chain like 18, pseudogene): PMID 16466700
- CCND1 (cyclin D1): PMID 14757441, 8196642, 17881732, 18809243, 19698176, 21933022
- CEBPA (CCAAT enhancer binding protein alpha): PMID 19259613, 15867211
- DKK1 (dickkopf Wnt signaling pathway inhibitor 1): PMID 20697356, 17964517
- CFLAR (CASP8 and FADD like apoptosis regulator): PMID 20348907
- SFRP1 (secreted frizzled related protein 1): PMID 20697356
- IFNA1 (interferon alpha 1): PMID 16270532
- PRODH (proline dehydrogenase 1): PMID 22615405
- MST1 (macrophage stimulating 1): PMID 24499724
- NDRG1 (N-myc downstream regulated 1): PMID 11936845, 21976667
- BRD7 (bromodomain containing 7): PMID 19111069
- JUNB (JunB proto-oncogene, AP-1 transcription factor subunit): PMID 18838534
- NFE2 (nuclear factor, erythroid 2): PMID 18838534
- CD33 (CD33 molecule): PMID 19259613
- GATA1 (GATA binding protein 1): PMID 18838534

Targets reported both ways (1):
- CDKN1A (cyclin dependent kinase inhibitor 1A): PMID 16738884, 12553001, 19150257, 21042278, 22371483, 23804320, 15757889, 17885207

Targets, direction not stated (31):
- ID2 (inhibitor of DNA binding 2): PMID 12545167
- FMR1 (fragile X messenger ribonucleoprotein 1): PMID 9328468
- BCL2 (BCL2 apoptosis regulator): PMID 18809243
- PROM1 (prominin 1): PMID 22945648
- TLX1 (T cell leukemia homeobox 1): PMID 20618946
- IER3 (immediate early response 3): PMID 12360408
- IL6 (interleukin 6): PMID 19259613
- RCC1 (regulator of chromosome condensation 1): PMID 9178906
- CDH3 (cadherin 3): PMID 19882246
- CAD (carbamoyl-phosphate synthetase 2, aspartate transcarbamylase, and dihydroorotase): PMID 10931841, 17706770
- TOP1MT (DNA topoisomerase I mitochondrial): PMID 21531700
- DDX18 (DEAD-box helicase 18): PMID 8861962
- CYP3A4 (cytochrome P450 family 3 subfamily A member 4): PMID 14575816
- MTDH (metadherin): PMID 17088530
- MAPK1 (mitogen-activated protein kinase 1): PMID 21933022
- SART3 (spliceosome associated factor 3, U4/U6 recycling protein): PMID 21447833
- PGK1 (phosphoglycerate kinase 1): PMID 18809243
- CREBBP (CREB binding lysine acetyltransferase): PMID 12776737
- ATF3 (activating transcription factor 3): PMID 21384303
- CBFB (core-binding factor subunit beta): PMID 9064279
- BAG2 (BAG cochaperone 2): PMID 22146591
- PCNA (proliferating cell nuclear antigen): PMID 18809243
- CCNB1 (cyclin B1): PMID 11522645
- SHMT1 (serine hydroxymethyltransferase 1): PMID 12138190
- CDK2 (cyclin dependent kinase 2): PMID 21384303
- CDCA7 (cell division cycle associated 7): PMID 16580749
- TFAM (transcription factor A, mitochondrial): PMID 15988031
- EP300 (EP300 lysine acetyltransferase): PMID 12776737
- CCNA2 (cyclin A2): PMID 7608142
- HSPA4 (heat shock protein family A (Hsp70) member 4): PMID 1562593
- AXIN2 (axin 2): PMID 24299953
